EC 6.3.5.3: phosphoribosylformylglycinamidine synthase (BRENDA) (part 2 of 2)
Reaction: ATP + N2-formyl-N1-(5-phospho-D-ribosyl)glycinamide + L-glutamine + H2O = ADP + phosphate + 2-(formamido)-N1-(5-phospho-D-ribosyl)acetamidine + L-glutamate

Purification:
- attempts to purify the complex resulted in separation of the constituent proteins. PurS, smPurL, and PurQ are therefore separately expressed and purified to homogeneity; Bacillus subtilis [Hoskins 2004]
- Ni-NTA resin column chromatography; Salmonella enterica subsp. enterica serovar Typhimurium [Tanwar 2013]
- wild-type and mutant enzymes expression in Escherichia coli; Thermotoga maritima [Morar 2006]

Application:
- medicine (in fibroblasts infected with the human pathogen herpes simplex virus 1, FGAMS immunolabeling shifts from a diffuse cytoplasmic location to a mainly perinuclear localization by 12 hours post infection. In infected rat neurons, FGAMS localization shows no discernable changes. There are no changes in total FGAMS protein levels in either cell type); Rattus norvegicus, Homo sapiens [Mangold 2018]

Names used:
- 5'-phosphoribosylformyl glycinamidine synthetase; Ogataea methanolica [Dutova 2000]
- ADE3; Schizosaccharomyces pombe [Calvo 2021]
- FGAM (FGAM is part of the de novo purine biosynthesis subsystem, where it forms a complex with purS (TM1244) and purQ (TM1245) to form formylglycinamide ribonucleotide amidotransferase (FGAR-AT)); Thermotoga maritima [Ambing 2006, Mathews 2006]
- FGAM synthetase; Bacillus subtilis, Methanothermobacter thermautotrophicus, Salmonella enterica subsp. enterica serovar Typhimurium [Saxild 2000, Batra 2002, Tanwar 2013]
- FGAM-synthetase; Ogataea methanolica [Dutova 2000]
- FGAMS; Rattus norvegicus, Homo sapiens [Mangold 2018]
- FGAR-AT; Bacillus subtilis, Thermotoga maritima, Salmonella enterica subsp. enterica serovar Typhimurium [Hoskins 2004, Morar 2006, Tanwar 2013]
- formylglycinamide ribonucleotide amidotransferase; Salmonella enterica subsp. enterica serovar Typhimurium [Tanwar 2013]
- formylglycinamide ribonucleotide amidotransferase complex; Bacillus subtilis [Hoskins 2004]
- formylglycinamide synthetase; Salmonella enterica subsp. enterica serovar Typhimurium [Tanwar 2013]
- LT2; Salmonella enterica subsp. enterica serovar Typhimurium [Tanwar 2015]
- mPurL (PurL exists in two forms: large PurL (lgPurL) is a single chain, multidomain enzyme of about 1300 amino acids, whereas small PurL (smPurL) contains about 800 amino acids but requires two additional gene products, PurS and PurQ, for activity); Bacillus subtilis [Anand 2004b]
- ORF75c; Murine gammaherpesvirus-68 [Ling 2008]
- PFAS; Rattus norvegicus, Homo sapiens [Mangold 2018]
- phosphoribosylformylglycinamidine synthase II (phosphoribosylformylglycinamidine synthase II is part of the de novo purine biosynthesis subsystem, where it forms a complex with purS (TM1244) and purQ (TM1245) to form formylglycinamide ribonucleotide amidotransferase (FGAR-AT)); Thermotoga maritima [Ambing 2006, Mathews 2006]
- Phosphoribosylformylglycinamidine synthetase; Bacillus subtilis, Methanothermobacter thermautotrophicus [Saxild 2000, Batra 2002]
- Pur4; Arabidopsis thaliana [Berthome 2008]
- PurL; Bacillus subtilis, Salmonella enterica subsp. enterica serovar Typhimurium [Anand 2004b, Tanwar 2013]
- PurL (PurL exists in two forms: large PurL (lgPurL) is a single chain, multidomain enzyme of about 1300 amino acids, whereas small PurL (smPurL) contains about 800 amino acids but requires two additional gene products, PurS and PurQ, for activity); Bacillus subtilis [Anand 2004b]
- PurS; Thermus thermophilus, Sulfurisphaera tokodaii, Methanocaldococcus jannaschii [Watanabe 2016]
- smPurL; Thermotoga maritima [Ambing 2006]
- smPurL (PurL exists in two forms: large PurL (lgPurL) is a single chain, multidomain enzyme of about 1300 amino acids, whereas small PurL (smPurL) contains about 800 amino acids but requires two additional gene products, PurS and PurQ, for activity); Bacillus subtilis [Anand 2004b]
- StPurL; Salmonella enterica subsp. enterica serovar Typhimurium [Anand 2004a]
- TmPurL; Thermotoga maritima [Morar 2006]

References:
[Saxild 2000] Saxild, H.H.; Nygaard, P. The yexA gene product is required for phosphoribosylformylglycinamidine synthetase activity in Bacillus subtilis (2000), Microbiology, 146, 807-814.
[Batra 2002] Batra, R.; Christendat, D.; Edwards, A.; Arrowsmith, C.; Tong, L. Crystal structure of MTH169, a crucial component of phosphoribosylformylglycinamidine synthetase (2002), Proteins Struct. Funct. Genet., 49, 285-288.
[Dutova 2000] Dutova, T.A.; Tarutina, M.G.; Milgrom, E.M.; Serkova, N.N.; Tolstorukov, I.I. Genetic control of purine biosynthesis in yeast Pichia methanolica. The ADE5 (PUR4) gene controlling 5'-phosphoribosylformyl glycinamidine synthetase (2000), Russ. J. Genet., 36, 1375-1384.
[Hoskins 2004] Hoskins, A.A.; Anand, R.; Ealick, S.E.; Stubbe, J. The formylglycinamide ribonucleotide amidotransferase complex from Bacillus subtilis: metabolite-mediated complex formation (2004), Biochemistry, 43, 10314-10327.
[Anand 2004a] Anand, R.; Hoskins, A.A.; Stubbe, J.; Ealick, S.E. Domain organization of Salmonella typhimurium formylglycinamide ribonucleotide amidotransferase revealed by X-ray crystallography (2004), Biochemistry, 43, 10328-10342.
[Anand 2004b] Anand, R.; Hoskins, A.A.; Bennett, E.M.; Sintchak, M.D.; Stubbe, J.; Ealick, S.E. A model for the Bacillus subtilis formylglycinamide ribonucleotide amidotransferase multiprotein complex (2004), Biochemistry, 43, 10343-10352.
[Morar 2006] Morar, M.; Anand, R.; Hoskins, A.A.; Stubbe, J.; Ealick, S.E. Complexed structures of formylglycinamide ribonucleotide amidotransferase from Thermotoga maritima describe a novel ATP binding protein superfamily (2006), Biochemistry, 45, 14880-14895.
[Ambing 2006] Ambing, E.; Canaves, J.M.; Chiu, H.; Deacon, A.M.; DiDonato, M.; Elsliger, M.; Godzik, A.; Grittini, C.; Grzechnik, S.K.; Hale, J.; Hampton, E.; Han, G.W.; Haugen, J.; Jaroszewski, L.; Klock, H.E.; Koesema, E.; Kreusch, A.; Kuhn, P.; Lesley, S.A.; Levin, I.; Miller, M.D.; Moy, K.; Nigoghossian, E.; Paulsen, J.; Quijano, K.; Reyes, R.; Spraggon, G.; Stevens, R.C.; van den Bedem, H.; Velasquez, J.; White, A.; Wolf, G.; Xu, Q.; Hodgson, K.O.; Wooley, J.; Wilson, I. A. Crystal structure of phosphoribosylformylglycinamidine synthase II (smPurL) from Thermotoga maritima at 2.15 A resolution (2006), Proteins Struct. Funct. Bioinform., 63, 1106-1111.
[Mathews 2006] Mathews, I.I.; Krishna, S.S.; Schwarzenbacher, R.; McMullan, D.; Jaroszewski, L.; Miller, M.D.; Abdubek, P.; Agarwalla, S.; Ambing, E.; Axelrod, H.L.; Canaves, J.M.; Carlton, D.; Chiu, H.; Clayton, T.; DiDonato, M.; Duan, L.; Elsliger, M.; Grzechnik, S.K. Crystal structure of phosphoribosylformyl-glycinamidine synthase II, PurS subunit (TM1244) from Thermotoga maritima at 1.90 A resolution (2006), Proteins Struct. Funct. Bioinform., 65, 249-254.
[Ling 2008] Ling, P.D.; Tan, J.; Sewatanon, J.; Peng, R. Murine gammaherpesvirus 68 open reading frame 75c tegument protein induces the degradation of PML and is essential for production of infectious virus (2008), J. Virol., 82, 8000-8012.
[Berthome 2008] Berthome, R.; Thomasset, M.; Maene, M.; Bourgeois, N.; Froger, N.; Budar, F. pur4 Mutations are lethal to the male, but not the female, gametophyte and affect sporophyte development in Arabidopsis (2008), Plant Physiol., 147, 650-660.
[Tanwar 2013] Tanwar, A.S.; Goyal, V.D.; Choudhary, D.; Panjikar, S.; Anand, R. Importance of hydrophobic cavities in allosteric regulation of formylglycinamide synthetase: insight from xenon trapping and statistical coupling analysis (2013), PLoS ONE, 8, e77781.
[Tanwar 2015] Tanwar, A.S.; Sindhikara, D.J.; Hirata, F.; Anand, R. Determination of the formylglycinamide ribonucleotide amidotransferase ammonia pathway by combining 3D-RISM theory with experiment (2015), ACS Chem. Biol., 10, 698-704 .
[Watanabe 2016] Watanabe, Y.; Yanai, H.; Kanagawa, M.; Suzuki, S.; Tamura, S.; Okada, K.; Baba, S.; Kumasaka, T.; Agari, Y.; Chen, L.; Fu, Z.; Chrzas, J.; Wang, B.; Nakagawa, N.; Ebihara, A.; Masui, R.; Kuramitsu, S.; Yokoyama, S.; Sampei, G.; Kawai, G. Crystal structures of a subunit of the formyl-glycinamide ribonucleotide amidotransferase, PurS, from Thermus thermophilus, Sulfolobus tokodaii and Methanocaldococcus jannaschii (2016), Acta Crystallogr. Sect. F, 72, 627-635 .
[Mangold 2018] Mangold, C.A.; Yao, P.J.; Du, M.; Freeman, W.M.; Benkovic, S.J.; Szpara, M.L. Expression of the purine biosynthetic enzyme phosphoribosyl formylglycinamidine synthase (FGAMS) in neurons (2018), J. Neurochem., 144, 723-735 .
[Calvo 2021] Calvo, I.A.; Sharma, S.; Paulo, J.A.; Gulka, A.O.D.; Boeszoermenyi, A.; Zhang, J.; Lombana, J.M.; Palmieri, C.M.; Laviolette, L.A.; Arthanari, H.; Iliopoulos, O.; Gygi, S.P.; Motamedi, M. The fission yeast FLCN/FNIP complex augments TORC1 repression or activation in response to amino acid (AA) availability (2021), iScience, 24, 103338.